# Agps (Alkyldihydroxyacetonephosphate synthase, peroxisomal, Q8C0I1), Mus musculus

Lipid metabolism enzyme curated in SwissLipids (SLP:000000608). Curated reactions: 2.

- hexadecan-1-ol + 1-hexadecanoylglycerone 3-phosphate => hexadecanoate + H+ + 1-hexadecylglycerone 3-phosphate [RHEA:40660]
- a long-chain fatty acid + 1-hexadecanoylglycerone 3-phosphate => hexadecanoate + 1-acylglycerone 3-phosphate [RHEA:40728]